Ortholog: spore germination protein D
KEGG ortholog K06294
Symbol: gerD

## Functional classification
  KEGG Orthology (KO) > Not Included in Pathway or Brite > Unclassified: signaling and cellular processes > Cell growth

## Genes in model organisms
  Bacillus subtilis subsp. subtilis 168: gerD

## References
  Yon JR et al. Cloning and sequencing of the gerD gene of Bacillus subtilis. J Gen Microbiol 135:3431-45 (1989) PMID:2517635
  Pelczar PL and Setlow P. Localization of the germination protein GerD to the inner membrane in Bacillus subtilis spores. J Bacteriol 190:5635-41 (2008) PMID:18556788
